Activation of the transcription factors IRF3 and NFKB in response to infection with a single-stranded RNA virus
New tricks for old NODs. Eric M Pietras, et al. Genome Biol. 2008;9(4):217-217. PMC2643928, F1

Activation of the transcription factors IRF3 and NF-κB in response to infection with a single-stranded RNA virus. On viral infection, RIG-I activated by viral RNA interacts with the adaptor protein MAVS, which represents a bifurcation point for the activation of IRF3 and NF-κB via activation of distinct IKK family members. Activation of NF-κB involves phosphorylation of its cytoplasmic inhibitor IκBκ, which tags that protein for destruction with the consequent release of NF-κB. IRF3 and NF-κB in turn activate a number of genes important in the antiviral response, including that for IFNβ. NLRX1 has been recently shown to inhibit this pathway, possibly by blocking the interaction of RIG-I with MAVS.

Text mining of the figure suggests these Homo sapiens genes: MAVS, FADD, TRAF3, TANK, IRF3, CASP10, CASP8
